Alkaloid biosynthesis II in Arabidopsis thaliana
Subsystem of OptFlux repository model AraGEM, a genome-scale metabolic model of Arabidopsis thaliana. It holds 6 reactions and 21 genes.

- L-Phenylalanine <-> trans-Cinnamate + NH3_c in the cytosol. phenylalanine ammonia-lyase 1 (PAL1) (EC 4.3.1.24, 4.3.1.25), encoded by PAL1 or PAL4 or PAL2 or PAL3.
- Tropinone + NADPH + H+_c -> Tropine + NADP+ in the cytosol. tropinone reductase, putative / tropine dehydrogenase, putative (EC 1.1.1.206), encoded by AT1G07450 or AT2G29150 or AT2G29260 or AT2G29290 or AT2G29300 or AT2G29310 or AT2G29320 or TRI or AT2G29340 or AT2G29360 or AT2G29370 or AT2G30670 or AT5G06060.
- Tropine -> Acetyltropine in the cytosol. branched chain alpha-keto acid dehydrogenase E2 subunit (din3) (EC 2.3.1.-), encoded by CTF7.
- N-Methylputrescine + Oxygen_c -> 1-Methylpyrrolinium + H2O2 + NH3_c in the cytosol. copper amine oxidase, putative (EC 1.4.3.21), encoded by AT2G42490 or AT3G43670 or AO1.
- Pseudotropine -> Acetylpseudotropine in the cytosol. branched chain alpha-keto acid dehydrogenase E2 subunit (din3) (EC 2.3.1.-), encoded by CTF7.
- Cadaverine + H2O_c + Oxygen_c -> 5-Aminopentanal + NH3_c + H2O2 in the cytosol. copper amine oxidase, putative (EC 1.4.3.21), encoded by AT2G42490 or AT3G43670 or AO1.